Organisms with evidence: Glycine max, Lotus japonicus
Source: PlantCyc 17.0

Steps:
1. glutathione + homoglutathione => γ-Glu-Cys-γ-Glu-Cys-β-Ala + glycine (EC 2.3.2)
   enzyme: homophytochelatin synthase [Lotus japonicus], encoded by PCS1; activated by Cu2+, Cd2+, Zn2+, Fe3+; evidence: PMID 16489135, 17208961. Note: A cDNA clone was isolated from Lotus japonicus tissues. The cDNA was recombinantly expressed in yeast and characterized for biochemical and molecular properties. The cDNA encoded a gene named LjPCS1 and the expressed proten was shown to be a phytochelatin synthase. In vitro assays show that lead is the best activator of LjPCS1.
   enzyme: homophytochelatin synthase [Glycine max], encoded by PCS1; activated by Zn2+, Cd2+, Cu2+
2. a poly γ-glutamylcysteine-β-alanine + glutathione => a poly γ-glutamylcysteine-β-alanine + glycine (EC 2.3.2)
   enzyme: homophytochelatin synthase [Lotus japonicus], encoded by PCS1; evidence: PMID 16489135, 17208961. Note: A cDNA clone was isolated from Lotus japonicus tissues. The cDNA was recombinantly expressed in yeast and characterized for biochemical and molecular properties. The cDNA encoded a gene named LjPCS1 and the expressed proten was shown to be a phytochelatin synthase. In vitro assays show that lead is the best activator of LjPCS1.

Genes (1): PCS1

The pathway described above is: homophytochelatin biosynthesis

Identifier: PWY-6841
Pathway class: Detoxification
Expected taxonomic range: Fabaceae
References: PMID 16489135, 11706029

Summary:
Phytochelatins, (Glu-Cys)n-Gly where n=2-11, are the principle heavy metal-detoxifying compounds in the plant kingdom. Isophytochelatins are isoforms of phytochelatins in which the terminal amino acid consists of serine, glutamate, glutamine or beta-alanine. Isophytochelatins occur in only those plants that contain glutathione isomers such as homoglutathione and hydroxymethylglutathione. Legumes are unique in that they are able to synthesize homoglutathione and thus homophytochelatins, (Glu-Cys)n-betaAla where n=2-11. Soybean produces exclusively homophytochelatins whereas Lotus is able to synthesize both phytochelatins and homophytochelatins. Homophytochelatins are synthesized from glutathione and homoglutathione. In both the initial reaction and the following polymerization process, glutathione serves as the donor molecule of γ-glutamylcysteine unit. Homoglutathione or homophytochelatins are the acceptor molecules. Previsouly identified phytochelatin synthase from Lotus was shown to also have homophytochelatin synthase activity [PMID 16489135]. Interestingly, although the Arabidopsis plants accumulate only phytochelatins not homophytochelatins, the Arabidopsis phytochelatin synthase was shown to have homophytochelatin synthase activity in vitro [PMID 16489135].
